Organism: Deinococcus radiodurans R1
Source: RegPrecise 3
Regulator type: Transcription factor
Regulation mode: repressor (activator)
Size: 14 genes in 2 operons
Method: comparative genomics reconstruction; positions are relative to the first gene's start codon

Regulated operons:
Operon argF-yfcD-argC
  Site: CGCATAACTTTGAG at -31 (score 4.2)
  argF (DR0080): Ornithine carbamoyltransferase (EC 2.1.3.3)
  yfcD (DR0079): Putative NUDIX hydrolase
  argC (DR0078): N-acetyl-gamma-glutamyl-phosphate reductase (EC 1.2.1.38)
Operon argG-PF04978-COG3153-COG3153-argH-COG1669-COG1669-argA-argA-argA-carA
  Sites: TGCATAGCTATGCG at -155 (score 5.2); TGCATAGTCATTCA at -135 (score 4.2)
  argG (DR0674): Argininosuccinate synthase (EC 6.3.4.5)
  PF04978 (DR0675): Conserved hypothetical protein
  COG3153 (DR0676): Putative N-acetyltransferase
  COG3153 (DR0677): Putative N-acetyltransferase
  argH (DR0678): Argininosuccinate lyase (EC 4.3.2.1)
  COG1669 (DR0679): Predicted nucleotidyltransferase
  COG1669 (DR0680): Predicted nucleotidyltransferase
  argA (DR0681): N-acetylglutamate synthase (EC 2.3.1.1)
  argA (DR0682): N-acetylglutamate synthase (EC 2.3.1.1)
  argA (DR0683): N-acetylglutamate synthase (EC 2.3.1.1)
  carA (DR0684): putative Carbamoyl-phosphate synthase small chain,(Carbamoyl- phosphate synthetase glutamine chain)

Regulon: ArgR regulon
Biological process: Arginine biosynthesis
Effector: Arginine
Regulator family: ArgR
Regulator locus tag: DR0742
Regulog: ArgR - Deinococcus-Thermus
